Pathway figure: Hippo–YAP pathway mediates physiological resistance to gemcitabine
Paper: Hippo pathway mediates resistance to cytotoxic drugs. Taranjit S. Gujral, et al. Proc Natl Acad Sci U S A. 2017 May 2;114(18):E3729-E3738. PMC5422801, F6
Possible Homo sapiens genes, matched automatically to the figure's text: CDA, MST1, DCK, LATS1, LATS2, AMOTL2
Possible Mus musculus genes, matched automatically to the figure's text: Cda, Mst1, Dck, Lats1, Lats2, Amotl2

Caption: Hippo–YAP pathway mediates physiological resistance to gemcitabine. In low-crowding conditions or in the case of Hippo pathway genetic aberrations, Hippo pathway is inactive, leading to lower levels of CDA and efflux pumps. This increases intracellular concentration of gemcitabine causing enhanced killing. In high-crowding conditions, Hippo pathway is active, leading to higher levels of CDA and efflux pumps. This reduces intracellular concentration of gemcitabine, leading to drug resistance.
